Transferred to 1.14.19.1
EC 1.14.99.5
Class: Oxidoreductases > Acting on paired donors, with incorporation or reduction of molecular oxygen > Miscellaneous

## Comment
* Transferred entry: stearoyl-CoA desaturase. Now EC 1.14.19.1, stearoyl-CoA 9-desaturase

## History
* EC 1.14.99.5 created 1972, modified 1986, modified 2000, deleted 2000
